RFC2 (replication factor C (activator 1) 2, 40kDa)
Signalling relations curated in SPIKE. Organism: Homo sapiens.

Member of: RFC (complex)
Interacts with: RFC4 (Y2H) [PMID 17145710]; RFC3 (Y2H) [PMID 17145710]; RFC5 (Y2H) [PMID 17145710]; RFC1 (Y2H) [PMID 17145710]; PHLDA3 (Y2H) [PMID 17145710]; PRKAR1A (Y2H) [PMID 17145710]